SFTPA2 (Homo sapiens): relations recorded in Comparative Toxicogenomics Database
Gene-to-gene relations here were derived automatically, often by joining two papers through a shared chemical. They need not mean that one gene acts on the other.

SFTPA2 controls expression of CXCL8 [PMID 11781168, 14617519]; TNF [PMID 11781168, 14617519].
SFTPA2 is affected by 2,3,7,8-tetrachlorodibenzodioxine [PMID 21296121]; 3-isobutyl-1-methyl-7H-xanthine [PMID 16997883]; 8-Br-cAMP [PMID 16997883]; CGP 52608 [PMID 28238834]; N(alpha)-methyl-L-tryptophan [PMID 31054353]; Resveratrol [PMID 23557933]; atrazine [PMID 22378314]; benzo[a]pyrene [PMID 27901495]; bleomycin A2 [PMID 14617519]; dexamethasone [PMID 16997883]; ozone [PMID 14617519, 15065867]; silicon dioxide [PMID 35689653]; valproic acid [PMID 29154799].
SFTPA2 is in a complex with RORA; SFTPA1.